Candidate Homo sapiens genes, from OCR of the figure and alias matching: RTN2, RTN1

Caption: In response to ER stress, (1) the cellular levels of phytosphingosine (PHS) become elevated, initiating the hallmark events of the ERSU: (2) the initial ER tubule (IET) entry into the daughter cell is blocked and (3) the septin ring mislocalizes from the bud neck, ultimately, (4) resulting in cytokinesis cell cycle block. These events are mediated by the reticulon family proteins RTN1, RTN2, YOP1, and MAP kinase, SLT2, and SLT2’s upstream kinases such as PKC1. Levels of Rtn1 and Yop1 increase under ER stress. Currently, the detailed molecular mechanisms by which these components activate the ERSU hallmark events have not yet been investigated. Cytokinesis block continues until ER functional homeostasis is recovered by activation of the UPR, which is also activated by ER stress independent of the ERSU events. Upon recovery, ER inheritance and the cell cycle resume. Recent results revealed that septin ring mislocalization plays a critical role in timely re-entry into the cell cycle when ER functional homeostasis is re-established ().
Paper: A Cell Cycle Checkpoint for the Endoplasmic Reticulum. Maho Niwa. Biochim Biophys Acta Mol Cell Res. ;1867(12):118825-118825. PMC7558805, F4
Pathway figure: ERSU checkpoint pathway
